D-Tryptophan (cpd00411) in ModelSEED biochemistry

formula C11H12N2O2, charge 0, mass 204.0; SMILES [NH3+][C@H](Cc1c[nH]c2ccccc12)C(=O)[O-]; InChIKey QIVBCDIJIAJPQS-SECBINFHSA-N

Synonyms: (2R)-2-ammonio-3-(1H-indol-3-yl)propanoate; (2R)-2-azaniumyl-3-(1H-indol-3-yl)propanoate

KEGG C00525; MetaCyc D-TRYPTOPHAN; ChEBI 57719

Formed in:
- H2O + H+ + D-Tryptophanyl-tRNA-Trp <=> D-Tryptophan + TRP-tRNAs (rxn43167, EC 3.1.1.96)
- CoA + H+ => Malonyl-CoA + D-Tryptophan (rxn47417, EC 2.3.1.112)
- L-Tryptophan <=> D-Tryptophan (rxn54887)
- H2O + ATP + L-Tryptophan => PPi + AMP + H+ + D-Tryptophan (rxn55556)
- H2O + D-Tryptophanyl-tRNA-Trp <=> D-Tryptophan + tRNA(Trp) (rxn56787)
Consumed in:
- Acetyl-CoA + D-Tryptophan <=> CoA + H+ + N-Acetyl-D-tryptophan (rxn01797, EC 2.3.1.34)
- Malonyl-CoA + D-Tryptophan <=> CoA + H+ + N2-Malonyl-D-tryptophan (rxn01798, EC 2.3.1.112)
- O2 + D-Tryptophan => N-Formyl-D-kynurenine (rxn05090, EC 1.13.11.52)
- O2 + D-Tryptophan => N-Formylkynurenine (rxn25058, EC 1.13.11.52)
- Acetyl-CoA + D-Tryptophan => CoA + H+ (rxn41824, EC 2.3.1.34)
- O2 + H+ + Cl- + D-Tryptophan + FADH2 => 2 H2O + FAD + 6-chloro-D-tryptophan (rxn42532, EC 1.14.19.59)